GBP2 (guanylate binding protein 2, interferon-inducible)
Signalling relations curated in SPIKE. Organism: Homo sapiens.

- Interacts with: SEPHS1 (IP) [PMID 16169070]; BTBD2 (IP) [PMID 16169070]; SAT1 (IP) [PMID 16169070]; MAGI1 (IP) [PMID 16169070]; KLHL20 (IP) [PMID 16169070]; HSPE1 (IP) [PMID 16169070]; PAFAH1B3 (IP) [PMID 16169070]; TFG (IP) [PMID 16169070]; FXR1 (IP) [PMID 16169070]; LSM2 (IP) [PMID 16169070]; PPP1R8 (IP) [PMID 16169070]; SERPINB9 (IP) [PMID 16169070]